Automatic matches of the figure's words to Homo sapiens gene names (unchecked): MST1, SAV1, LAT, LAT2, TF, RHO

Caption: Key components of Hippo signalling upon activation: Various external stimuli (cell density, polarity, mechanical cues) and/or upstream cellular signals (mitogen-activated protein kinase (MAPK), RHO mediated signaling) can trigger the Hippo pathway. Upon activation, salvador family WW domain containing protein 1 (SAV1), macrophage stimulating 1/2 (MST1/2) interact to form a complex. This phosphorylates large neutral amino acids transporter small subunit 1/2 (LAT1/2) which in turn activates transcription co-activators yes-associated protein (YAP) and tafazzin (TAZ). Phosphorylated YAP/TAZ translocates to the nucleus and interacts with TEA domain transcription factor 1-4 (TEAD1-4) and other transcription factors to regulate the expression of Hippo pathway (Modified and redrawn using BioRender.com [,]).
Paper: Nephronophthisis-Pathobiology and Molecular Pathogenesis of a Rare Kidney Genetic Disease. Shabarni Gupta, et al. Genes (Basel). 2021 Nov;12(11):1762. PMC8623546, F10
Pathway figure: Nephronophthisis-Pathobiology and Molecular Pathogenesis of a Rare Kidney Genetic Disease
